Caption: Biased positive allosteric modulators (agonists) of the TSHR. Schemes of biased interaction in the allosteric binding pocket (blue). a C2 [] activates only cAMP and not the β-arrestin pathway. b D3 [] recruits only β-arrestin 1 and thereby activates the MAPK-ERK1/2 pathway. Gαs is not activated. c BSM1 [] activates only Gαq and neither Gαs nor Gα12–13. d Extracellular bound TSH activates all 3 pathways. In conclusion, different intramolecular signaling pathways are present in the TSHR, which could be blocked individually by small molecules.
Paper: Modulating TSH Receptor Signaling for Therapeutic Benefit. Gerd Krause, et al. Eur Thyroid J. 2020 Dec;9(Suppl 1):66-77. PMC7802447, F5
Pathway figure: Modulating TSH Receptor Signaling for Therapeutic Benefit
